ZNF830 (zinc finger protein 830)
Signalling relations curated in SPIKE. Organism: Homo sapiens.

- Upstream: ATM regulates (effect not stated) ZNF830 by phosphorylation [Matsuoka 2007, PMID 17525332]